Pathway figure: Global Transcriptomic Profiling of Cardiac Hypertrophy and Fatty Heart Induced by Long-Term High-Energy Diet in Bama Miniature Pigs
Paper: Global Transcriptomic Profiling of Cardiac Hypertrophy and Fatty Heart Induced by Long-Term High-Energy Diet in Bama Miniature Pigs. Jihan Xia, et al. PLoS One. 2015;10(7):e0132420. PMC4498776, F6
Possible Homo sapiens genes, matched automatically to the figure's text: NFIB, ATF4, EGF, EGFR, ELK1, SRF, MOS, PPP3CA, CR1L, ATF2, SIX4, TNF, GCK, TRAF2, IL1B, FAS, DAXX, CD14, TAB2, TRAF6, ECSIT

Caption: . The genes related to the MAPK signaling pathway.
